Curated chemical-gene interactions, Comparative Toxicogenomics Database
Organism: Canis lupus familiaris

The compound results in decreased activity of protein alternative form:
- PTGS1 (PMID 12242329)

The compound results in increased expression of protein:
- PTGS2 (PMID 16105799)

Effects on cell and tissue processes:
- the compound inhibits the reaction [Arachidonic Acid results in decreased vasoconstriction], in Pulmonary Artery (PMID 11388535)
- the compound inhibits the reaction [Propofol promotes the reaction [Phenylephrine results in increased vasoconstriction]], in Pulmonary Artery (PMID 11388535)
- the compound promotes the reaction [Phenylephrine results in increased vasoconstriction], in Pulmonary Artery (PMID 11388535)

Compound: Ibuprofen (MeSH D007052)
